Cyanoamino acid metabolism in an organism that the file does not name
Subsystem of OptFlux repository model iMF721, a genome-scale metabolic model of an organism that the file does not name. It holds 2 reactions and 2 genes.
The model file names no subsystems; reactions are grouped by the subsystem or pathway that their identifiers have in BiGG, VMH, KEGG or MetaCyc, so a group may be only a fragment of its pathway.

1. (5-Glutamyl)-peptide:amino-acid 5-glutamyltransferase, EC 2.3.2.2
   L-Glutamate + L-3-Cyanoalanine ⇌ H2O + gamma-Glutamyl-beta-cyanoalanine  (cytosol)
   Genes: PSHAa1566

2. gamma-Glutamyl-beta-aminopropiononitrile amidohydrolase, EC 2.3.2.2
   L-Glutamate + 3-Aminopropiononitrile ⇌ H2O + gamma-Glutamyl-3-aminopropiononitrile  (cytosol)
   Genes: PSHAa2455

Genes: PSHAa1566, PSHAa2455